EC 2.4.1.288: galactofuranosylgalactofuranosylrhamnosyl-N-acetylglucosaminyl-diphospho-decaprenol beta-1,5/1,6-galactofuranosyltransferase (BRENDA) (part 1 of 2)
Reaction: 28 UDP-alpha-D-galactofuranose + beta-D-galactofuranosyl-(1->5)-beta-D-galactofuranosyl-(1->4)-alpha-L-rhamnopyranosyl-(1->3)-N-acetyl-alpha-D-glucosaminyl-diphospho-trans,octacis-decaprenol = 28 UDP + [beta-D-galactofuranosyl-(1->5)-beta-D-galactofuranosyl-(1->6)]14-beta-D-galactofuranosyl-(1->5)-beta-D-galactofuranosyl-(1->4)-alpha-L-rhamnopyranosyl-(1->3)-N-acetyl-alpha-D-glucosaminyl-diphospho-trans,octacis-decaprenol
Class: Transferases > Glycosyltransferases > Hexosyltransferases
Synonyms: galactofuranosyl transferase 2, galactofuranosyltransferase, galactosyl transferase, GalTr, GlfT, GlfT2, Rv3808c
MetaCyc pathways: mycolyl-arabinogalactan-peptidoglycan complex biosynthesis

Protein:
- Mycobacterium tuberculosis, Mycobacterium tuberculosis H37Rv, Mycolicibacterium smegmatis [May 2012, Rose 2008, Szczepina 2009, Brown 2012, Mikusova 2006, Belanova 2008, Poulin 2012, May 2009]
- glfT2 (O53585); Mycobacterium tuberculosis, Mycobacterium tuberculosis ATCC 25618 [Wheatley 2012, Dumitrescu 2014, Li 2014, Yamatsugu 2016]
- LPG1G2 (Q4QD44), LPG1L (Q6XFB6), LPG1 (Q9NC61) (LPG1G2 (Q4QD44): isoform LPG1G; LPG1L (Q6XFB6): isoform LPG1L; LPG1 (Q9NC61): isoform LPG1); Leishmania major [Ati 2018]

Natural substrates and products:
- GlfT2 is promiscuous in its substrate preferences. It preferentially acts on substrates in which the lipid-bearing Gal residue is connected to the sequence by a (1->)-beta-glycosidic linkage. The preferential formation of alternating (1->6)-beta-Galf and (1->5)-beta-Galf residues arises not from substrate binding but during catalytic processive polymerization; Mycobacterium tuberculosis, Mycobacterium tuberculosis ATCC 25618 [Yamatsugu 2016]
- UDP-alpha-D-galactofuranose + D-galactofuranosyl-(1->5)-beta-D-galactofuranosyl-(1->6)-beta-D-galactofuranose -> UDP + D-galactofuranosyl-(1->6)-beta-D-galactofuranosyl-(1->5)-beta-D-galactofuranosyl-(1->6)-beta-D-galactofuranose; Mycobacterium tuberculosis, Mycobacterium tuberculosis ATCC 25618 [Yamatsugu 2016]
- UDP-alpha-D-galactofuranose + D-galactofuranosyl-(1->6)-beta-D-galactofuranose -> UDP + D-galactofuranosyl-(1->5)-beta-D-galactofuranosyl-(1->6)-beta-D-galactofuranose; Mycobacterium tuberculosis, Mycobacterium tuberculosis ATCC 25618 [Yamatsugu 2016]
- UDP-alpha-D-galactofuranose + D-galactofuranosyl-(1->6)-beta-D-galactofuranosyl-(1->5)-beta-D-galactofuranose -> UDP + D-galactofuranosyl-(1->5)-beta-D-galactofuranosyl-(1->6)-beta-D-galactofuranosyl-(1->5)-beta-D-galactofuranose; Mycobacterium tuberculosis [Yamatsugu 2016]
- UDP-alpha-D-galactofuranose + D-galactofuranosyl-(1->6)-beta-D-galactofuranosyl-(1->5)-beta-D-galactofuranosyl-(1->6)-beta-D-galactofuranose -> UDP + D-galactofuranosyl-(1->5)-beta-D-galactofuranosyl-(1->6)-beta-D-galactofuranosyl-(1->5)-beta-D-galactofuranosyl-(1->6)-beta-D-galactofuranose (natural substrate); Mycobacterium tuberculosis [Yamatsugu 2016]

Substrates and products:
- GlfT2 has one active site pocket capable of catalyzing both beta-(1->5) and beta-(1->6) galactofuranosyl transfer reactions; Mycobacterium tuberculosis [Szczepina 2009]
- GlfT2 is promiscuous in its substrate preferences. It preferentially acts on substrates in which the lipid-bearing Gal residue is connected to the sequence by a (1->6)-beta-glycosidic linkage. The preferential formation of alternating (1->6)-beta-Galf and (1->5)-beta-Galf residues arises not from substrate binding but during catalytic processive polymerization; Mycobacterium tuberculosis, Mycobacterium tuberculosis ATCC 25618 [Yamatsugu 2016]
- GlfT2 mediates synthesis of the galactan polymer, which contains between 20 and 40 D-galactofuranose residues connected by alternating beta-D-galactofuranosyl-(1->5)-D-galactofuranose and beta-D-galactofuranosyl-(1->6)-D-galactofuranose linkages. Elongation occurs by addition of D-galactofuranose residues from UDP-alpha-D-galactofuranose to the nonreducing end of a lipid-linked acceptor; Mycobacterium tuberculosis, Mycobacterium tuberculosis H37Rv [May 2009]
- among hexoses, monosaccharides, 4-nitrophenyl-furanoses, 4-nitorphenyl-hexoses and disaccharides tested, only methyl alpha-D-mannopyrannoside efficiently reacts as an acceptor. No donor: UDP-alpha-D-glucuronic acid; Leishmania major [Ati 2018]
- among hexoses, monosaccharides, 4-nitrophenyl-furanoses, 4-nitorphenyl-hexoses and disaccharides tested, only methyl alpha-D-mannopyrannoside efficiently reacts as an acceptor. No donors: UDP-alpha-D-glucopyranose, UDP-alpha-D-glucuronic acid, GDP-alpha-D-glucopyranose, GDP-alpha-D-mannopyranose; Leishmania major [Ati 2018]
- no activity with 4-phenoxy-but-2-enyl beta-D-galactofuranosyl-(1->6)-beta-D-galactofuranoside; Mycobacterium tuberculosis, Mycobacterium tuberculosis H37Rv [May 2009]
- octyl alpha-L-rhamnopyranosyl-(1->3)-2-acetamido-2-deoxy-alpha-D-glucopyranoside and octyl alpha-D-galactofuranosyl-(1->4)-alpha-L-rhamnopyranosyl-(1->3)-2-acetamido-2-deoxy-alpha-D-glucopyranoside are no effective substrates; Mycolicibacterium smegmatis [Belanova 2008]
- dTDP-alpha-D-galactofuranose + beta-Galf-(1->5)-beta-Galf-(1->6)-beta-Galf-octyl -> UDP + ?; Mycobacterium tuberculosis [Poulin 2012]
- GDP-alpha-D-glucopyranose + methyl alpha-D-mannopyrannoside -> UDP + ?; Leishmania major [Ati 2018]
- GDP-alpha-D-mannopyranose + methyl alpha-D-mannopyrannoside -> UDP + ?; Leishmania major [Ati 2018]
- UDP-2''-O-methyl-alpha-D-galactofuranose + beta-Galf-(1->5)-beta-Galf-(1->6)-beta-Galf-octyl -> UDP + ?; Mycobacterium tuberculosis [Poulin 2012]
- UDP-3''-deoxy-alpha-D-xylo-hexofuranose + beta-Galf-(1->5)-beta-Galf-(1->6)-beta-Galf-octyl -> UDP + ?; Mycobacterium tuberculosis [Poulin 2012]
- UDP-3-deoxy-alpha-D-threo-hexofuranose + beta-Galf-(1->5)-beta-Galf-(1->6)-beta-Galf-octyl -> UDP + ?; Mycobacterium tuberculosis [Poulin 2012]
- UDP-5''-O-methyl-alpha-D-galactofuranose + beta-Galf-(1->5)-beta-Galf-(1->6)-beta-Galf-octyl -> UDP + ?; Mycobacterium tuberculosis [Poulin 2012]
- UDP-5-deoxy-alpha-D-galactofuranose + beta-Galf-(1->5)-beta-Galf-(1->6)-beta-Galf-octyl -> UDP + ?; Mycobacterium tuberculosis [Poulin 2012]
- UDP-5-deoxy-alpha-D-galactofuranose + beta-Galf-(1->6)-beta-Galf-(1->5)-beta-Galf-octyl -> UDP + ?; Mycobacterium tuberculosis [Poulin 2012]
- UDP-6''-O-methyl-alpha-D-galactofuranose + beta-Galf-(1->5)-beta-Galf-(1->6)-beta-Galf-octyl -> UDP + ?; Mycobacterium tuberculosis [Poulin 2012]
- UDP-6-deoxy-alpha-D-galactofuranose + beta-Galf-(1->5)-beta-Galf-(1->6)-beta-Galf-octyl -> UDP + ?; Mycobacterium tuberculosis [Poulin 2012]
- UDP-6-deoxy-alpha-D-galactofuranose + beta-Galf-(1->6)-beta-Galf-(1->5)-beta-Galf-octyl -> UDP + ?; Mycobacterium tuberculosis [Poulin 2012]
- UDP-alpha-D-arabinofuranose + beta-Galf-(1->5)-beta-Galf-(1->6)-beta-Galf-octyl -> UDP + ?; Mycobacterium tuberculosis [Poulin 2012]
- UDP-alpha-D-arabinofuranose + beta-Galf-(1->6)-beta-Galf-(1->5)-beta-Galf-octyl -> UDP + ?; Mycobacterium tuberculosis [Poulin 2012]
- UDP-alpha-D-galactofuranose + 12-phenoxy-dodec-2-enyl beta-D-galactofuranosyl-(1->6)-beta-D-galactofuranoside -> UDP + ? (the enzyme functions as a processive polymerase only with 12-phenoxy-dodec-2-enyl beta-D-galactofuranosyl-(1->6)-beta-D-galactofuranoside); Mycobacterium tuberculosis, Mycobacterium tuberculosis H37Rv [May 2009]
- UDP-alpha-D-galactofuranose + 19-phenoxy-nondec-2-enyl beta-D-galactofuranosyl-(1->6)-beta-D-galactofuranoside -> UDP + ?; Mycobacterium tuberculosis, Mycobacterium tuberculosis H37Rv [May 2009]
- UDP-alpha-D-galactofuranose + 9-phenoxy-non-2-enyl beta-D-galactofuranosyl-(1->6)-beta-D-galactofuranoside -> UDP + ?; Mycobacterium tuberculosis, Mycobacterium tuberculosis H37Rv [May 2009]
- UDP-alpha-D-galactofuranose + beta-D-galactofuranosyl-(1->5)-beta-D-galactofuranosyl-(1->4)-alpha-L-rhamnopyranosyl-(1->3)-N-acetyl-alpha-D-glucosaminyl-diphospho-trans,octacis-decaprenol -> UDP + [beta-D-galactofuranosyl-(1->5)-beta-D-galactofuranosyl-(1->6)]14-beta-D-galactofuranosyl-(1->5)-beta-D-galactofuranosyl-(1->4)-alpha-L-rhamnopyranosyl-(1->3)-N-acetyl-alpha-D-glucosaminyl-diphospho-trans,octacis-decaprenol; Mycobacterium tuberculosis, Mycobacterium tuberculosis H37Rv, Mycolicibacterium smegmatis [May 2012, Mikusova 2006, Belanova 2008, May 2009]
- UDP-alpha-D-galactofuranose + beta-D-galactofuranosyl-(1->5)-beta-D-galactofuranosyl-(1->4)-alpha-L-rhamnopyranosyl-(1->3)-N-acetyl-alpha-D-glucosaminyl-diphospho-trans,octacis-decaprenol -> UDP + [beta-D-galactofuranosyl-(1->5)-beta-D-galactofuranosyl-(1->6)]14-beta-D-galactofuranosyl-(1->5)-beta-D-galactofuranosyl-(1->4)-alpha-L-rhamnopyranosyl-(1->3)-N-acetyl-alpha-D-glucosaminyl-diphospho-trans,octacis-decaprenol (the beta-(1->5)-transferase activity of the enzyme first glycosylates the galactofuranosyl residue at the nonreducing terminus of the polyprenol-bound tetrasaccharide acceptor. The resulting product is then a substrate for the beta-(1->6)-transferase activity of the enzyme); Mycobacterium tuberculosis [Wheatley 2012]
- UDP-alpha-D-galactofuranose + beta-D-galactofuranosyl-(1->5)-beta-D-galactofuranosyl-(1->4)-alpha-L-rhamnopyranosyl-(1->3)-N-acetyl-alpha-D-glucosaminyl-diphospho-trans,octacis-decaprenol -> UDP + [beta-D-galactofuranosyl-(1->5)-beta-D-galactofuranosyl-(1->6)]14-beta-D-galactofuranosyl-(1->5)-beta-D-galactofuranosyl-(1->4)-alpha-L-rhamnopyranosyl-(1->3)-N-acetyl-alpha-D-glucosaminyl-diphospho-trans,octacis-decaprenol (the enzyme adds the third and subsequent alpha-D-galactofuranosyl residues to the growing galactan chain); Mycobacterium tuberculosis [Rose 2008]
- UDP-alpha-D-galactofuranose + beta-D-Galf-(1->5)-beta-D-Galf-(1->6)-beta-D-Galf-O(CH2)7CH3 -> beta-D-Galf-(1->6)-beta-D-Galf-(1->5)-beta-D-Galf-(1->6)-beta-D-Galf-O(CH2)7CH3; Mycobacterium tuberculosis [Szczepina 2009]
- UDP-alpha-D-galactofuranose + beta-D-Galf-(1->5)-beta-D-Galf-(1->6)-beta-D-Galf-O(CH2)7CH3 -> UDP + ?; Mycobacterium tuberculosis [Rose 2008, Wheatley 2012]
- UDP-alpha-D-galactofuranose + beta-D-Galf-(1->6)-beta-D-Galf-(1->5)-beta-D-Galf-O(CH2)7CH3 -> ?; Mycobacterium tuberculosis [Rose 2008]
- UDP-alpha-D-galactofuranose + beta-D-Galf-(1->6)-beta-D-Galf-(1->5)-beta-D-Galf-O(CH2)7CH3 -> UDP + beta-D-Galf-(1->5)-beta-D-Galf-(1->6)-beta-D-Galf-(1->5)-beta-D-Galf-O(CH2)7CH3; Mycobacterium tuberculosis [Szczepina 2009]
- UDP-alpha-D-galactofuranose + beta-Galf-(1->5)-beta-Galf-(1->6)-beta-Galf-octyl -> UDP + ? (best donor-acceptor combination, dual recognition of both the terminal C-5 and C-6 hydroxyl groups of the acceptor substrate are required for GlfT2 activity); Mycobacterium tuberculosis [Poulin 2012]
- UDP-alpha-D-galactofuranose + beta-Galf-(1->6)-beta-Galf-(1->5)-beta-Galf-octyl -> UDP + ?; Mycobacterium tuberculosis [Poulin 2012]
- UDP-alpha-D-galactofuranose + D-galactofuranosyl-(1->5)-beta-D-galactofuranosyl-(1->5)-beta-D-galactofuranose -> UDP + D-galactofuranosyl-(1->6)-beta-D-galactofuranosyl-(1->5)-beta-D-galactofuranosyl-(1->5)-beta-D-galactofuranose (nonnatural substrate); Mycobacterium tuberculosis [Yamatsugu 2016]
- UDP-alpha-D-galactofuranose + D-galactofuranosyl-(1->5)-beta-D-galactofuranosyl-(1->6)-beta-D-galactofuranose -> UDP + D-galactofuranosyl-(1->6)-beta-D-galactofuranosyl-(1->5)-beta-D-galactofuranosyl-(1->6)-beta-D-galactofuranose (natural substrate); Mycobacterium tuberculosis, Mycobacterium tuberculosis ATCC 25618 [Yamatsugu 2016]
- UDP-alpha-D-galactofuranose + D-galactofuranosyl-(1->6)-beta-D-galactofuranosyl-(1->5)-beta-D-galactofuranose -> UDP + D-galactofuranosyl-(1->5)-beta-D-galactofuranosyl-(1->6)-beta-D-galactofuranosyl-(1->5)-beta-D-galactofuranose (natural substrate); Mycobacterium tuberculosis [Yamatsugu 2016]
- UDP-alpha-D-galactofuranose + D-galactofuranosyl-(1->6)-beta-D-galactofuranosyl-(1->6)-beta-D-galactofuranose -> UDP + D-galactofuranosyl-(1->5)-beta-D-galactofuranosyl-(1->6)-beta-D-galactofuranosyl-(1->6)-beta-D-galactofuranose (nonnatural substrate); Mycobacterium tuberculosis [Yamatsugu 2016]
- UDP-alpha-D-galactofuranose + dec-2-enyl beta-D-galactofuranosyl-(1->6)-beta-D-galactofuranoside -> UDP + ?; Mycobacterium tuberculosis [May 2009]
- UDP-alpha-D-galactofuranose + methyl alpha-D-mannopyrannoside -> UDP + ?; Leishmania major [Ati 2018]
- UDP-alpha-D-galactofuranose + octyl beta-D-galactofuranosyl-(1->5)-beta-D-galactofuranosyl-(1->4)-alpha-L-rhamnopyranosyl-(1->3)-2-acetamido-2-deoxy-alpha-D-glucopyranoside -> UDP + octyl beta-D-galactofuranosyl-(1->6)-beta-D-galactofuranosyl-(1->5)-beta-D-galactofuranosyl-(1->4)-alpha-L-rhamnopyranosyl-(1->3)-2-acetamido-2-deoxy-alpha-D-glucopyranoside; Mycolicibacterium smegmatis [Belanova 2008]
- UDP-alpha-D-galactopyranose + methyl alpha-D-mannopyrannoside -> UDP + ?; Leishmania major [Ati 2018]
- UDP-alpha-D-glucopyranose + methyl alpha-D-mannopyrannoside -> UDP + ?; Leishmania major [Ati 2018]

Metals and ions:
- Mg2+ (essential for catalysis); Mycobacterium tuberculosis [May 2012]
- Mn2+ (Mn2+ is bound to the active site); Mycobacterium tuberculosis [Wheatley 2012]
- Mn2+ (essential for catalysis); Mycobacterium tuberculosis [May 2012]

Inhibitors (-):
- not inhibited by UDP-2''-O-methyl-alpha-D-galactofuranose; Mycobacterium tuberculosis [Poulin 2012]
- (2R,3R,4R,5R)-2-(2,4-dioxo-3,4-dihydropyrimidin-1(2H)-yl)-4-hydroxy-5-(hydroxymethyl)tetrahydrofuran-3-yl hydrogen ((E)-((3R,4R,5S)-5-((R)-1,2-dihydroxyethyl)-3,4-dihydroxydihydrofuran-2(3H)-ylidene)fluoromethyl)phosphonate; Mycobacterium tuberculosis [Dumitrescu 2014]
- (2R,3R,4R,5R)-2-(2,4-dioxo-3,4-dihydropyrimidin-1(2H)-yl)-4-hydroxy-5-(hydroxymethyl)tetrahydrofuran-3-yl hydrogen ((Z)-((3R,4R,5S)-5-((R)-1,2-dihydroxyethyl)-3,4-dihydroxydihydrofuran-2(3H)-ylidene)fluoromethyl)phosphonate; Mycobacterium tuberculosis [Dumitrescu 2014]
- (3S,4S)-3-(1,2-dihydroxyethyl)-4-hydroxy-1-(2-phenylethyl)tetrahydrothiophenium chloride (sulfonium ion compound as analogue of the donor substrate, uridine diphosphategalactofuranose. The compound contains moieties that mimic both galactofuranose and uridine diphosphate domains, and carries a permanent positive charge to mimic the oxocarbenium ion-like transition state. About 60% inhibition at 4 mM); Mycobacterium tuberculosis [Li 2014]
- (3S,4S)-3-(1,2-dihydroxyethyl)-4-hydroxy-1-[2-(4-nitrophenyl)ethyl]tetrahydrothiophenium bromide (sulfonium ion compound as analogue of the donor substrate, uridine diphosphategalactofuranose. The compound contains moieties that mimic both galactofuranose and uridine diphosphate domains, and carries a permanent positive charge to mimic the oxocarbenium ion-like transition state. About 50% inhibition at 4 mM); Mycobacterium tuberculosis [Li 2014]
- EDTA; Mycobacterium tuberculosis [May 2012]
- UDP-3''-deoxy-alpha-D-xylo-hexofuranose (68% inhibition at 1.25 mM); Mycobacterium tuberculosis [Poulin 2012]
- UDP-5''-O-methyl-alpha-D-galactofuranose (15% inhibition at 1.25 mM); Mycobacterium tuberculosis [Poulin 2012]
- UDP-5-deoxy-alpha-D-galactofuranose (10% inhibition at 1.25 mM); Mycobacterium tuberculosis [Poulin 2012]
- UDP-6''-O-methyl-alpha-D-galactofuranose (26% inhibition at 1.25 mM); Mycobacterium tuberculosis [Poulin 2012]
- UDP-alpha-D-arabinofuranose (less than 1% inhibition at 1.25 mM); Mycobacterium tuberculosis [Poulin 2012]

Ki:
- 0.12 mM for UDP-3''-deoxy-alpha-D-xylo-hexofuranose (in 50 mM MOPS pH 7.6 with 20 mM MgCl2, 5 mM 2-mercaptoethanol, at 37°C); Mycobacterium tuberculosis [Poulin 2012]

IC50:
- 0.18 mM for (2R,3R,4R,5R)-2-(2,4-dioxo-3,4-dihydropyrimidin-1(2H)-yl)-4-hydroxy-5-(hydroxymethyl)tetrahydrofuran-3-yl hydrogen ((E)-((3R,4R,5S)-5-((R)-1,2-dihydroxyethyl)-3,4-dihydroxydihydrofuran-2(3H)-ylidene)fluoromethyl)phosphonate (pH not specified in the publication, temperature not specified in the publication); Mycobacterium tuberculosis [Dumitrescu 2014]
- 0.55 mM for (2R,3R,4R,5R)-2-(2,4-dioxo-3,4-dihydropyrimidin-1(2H)-yl)-4-hydroxy-5-(hydroxymethyl)tetrahydrofuran-3-yl hydrogen ((Z)-((3R,4R,5S)-5-((R)-1,2-dihydroxyethyl)-3,4-dihydroxydihydrofuran-2(3H)-ylidene)fluoromethyl)phosphonate (pH not specified in the publication, temperature not specified in the publication); Mycobacterium tuberculosis [Dumitrescu 2014]

KM:
- 0.0038 mM for UDP-alpha-D-galactofuranose (apparent value, spectrophotometric assay, in 50 mM MOPS, pH 7.9, 50 mM KCl, 20 mM MgCl2, at 37°C); Mycobacterium tuberculosis [Rose 2008]
- 0.005 mM for UDP-alpha-D-galactopyranose (pH 8.0, 37°C); Leishmania major [Ati 2018]
- 0.006 mM for UDP-alpha-D-glucopyranose (pH 8.0, 37°C); Leishmania major [Ati 2018]
- 0.013 mM for D-galactofuranosyl-(1->6)-beta-D-galactofuranosyl-(1->5)-beta-D-galactofuranose (pH not specified in the publication, temperature not specified in the publication); Mycobacterium tuberculosis [Yamatsugu 2016]
- 0.013 mM for D-galactofuranosyl-(1->6)-beta-D-galactofuranosyl-(1->5)-beta-D-galactofuranosyl-(1->6)-beta-D-galactofuranose (pH not specified in the publication, temperature not specified in the publication); Mycobacterium tuberculosis [Yamatsugu 2016]
- 0.02 mM for UDP-alpha-D-galactofuranose (pH 8.0, 37°C); Leishmania major [Ati 2018]
- 0.029 mM for D-galactofuranosyl-(1->5)-beta-D-galactofuranosyl-(1->5)-beta-D-galactofuranose (pH not specified in the publication, temperature not specified in the publication); Mycobacterium tuberculosis [Yamatsugu 2016]
- 0.032 mM for GDP-alpha-D-mannopyranose (pH 8.0, 37°C); Leishmania major [Ati 2018]
- 0.034 mM for D-galactofuranosyl-(1->6)-beta-D-galactofuranosyl-(1->6)-beta-D-galactofuranose (pH not specified in the publication, temperature not specified in the publication); Mycobacterium tuberculosis [Yamatsugu 2016]
- 0.043 mM for GDP-alpha-D-glucopyranose (pH 8.0, 37°C); Leishmania major [Ati 2018]
- 0.05 mM for UDP-alpha-D-galactopyranose (pH 8.0, 37°C); Leishmania major [Ati 2018]
- 0.066 mM for D-galactofuranosyl-(1->6)-beta-D-galactofuranose (pH not specified in the publication, temperature not specified in the publication); Mycobacterium tuberculosis [Yamatsugu 2016]
- 0.07 mM for UDP-alpha-D-galactofuranose (pH 8.0, 37°C); Leishmania major [Ati 2018]
- 0.19 mM for D-galactofuranosyl-(1->5)-beta-D-galactofuranosyl-(1->6)-beta-D-galactofuranose (pH not specified in the publication, temperature not specified in the publication); Mycobacterium tuberculosis [Yamatsugu 2016]
- 0.23 mM for UDP-alpha-D-galactopyranose (pH 8.0, 37°C); Leishmania major [Ati 2018]
- 0.25 mM for UDP-alpha-D-galactofuranose (using beta-Galf-(1->5)-beta-Galf-(1->6)-beta-Galf-octyl as cosubstrate, in 50 mM MOPS pH 7.6 with 20 mM MgCl2, 5 mM 2-mercaptoethanol, at 37°C); Mycobacterium tuberculosis [Poulin 2012]
- 0.38 mM for UDP-alpha-D-galactofuranose (wild type enzyme, in 50 mM MOPS, pH 7.6, 50 mM KCl, 20 mM MgCl2, at 37°C); Mycobacterium tuberculosis [Wheatley 2012]
- 0.41 mM for UDP-alpha-D-galactofuranose (mutant enzyme W399S, in 50 mM MOPS, pH 7.6, 50 mM KCl, 20 mM MgCl2, at 37°C); Mycobacterium tuberculosis [Wheatley 2012]
- 0.42 mM for UDP-alpha-D-galactofuranose (mutant enzyme E300S, in 50 mM MOPS, pH 7.6, 50 mM KCl, 20 mM MgCl2, at 37°C); Mycobacterium tuberculosis [Wheatley 2012]
- 0.43 mM for UDP-alpha-D-galactofuranose (mutant enzyme H413S, in 50 mM MOPS, pH 7.6, 50 mM KCl, 20 mM MgCl2, at 37°C); Mycobacterium tuberculosis [Wheatley 2012]
- 0.5 mM for UDP-3-deoxy-alpha-D-threo-hexofuranose (using beta-Galf-(1->5)-beta-Galf-(1->6)-beta-Galf-octyl as cosubstrate, in 50 mM MOPS pH 7.6 with 20 mM MgCl2, 5 mM 2-mercaptoethanol, at 37°C); Mycobacterium tuberculosis [Poulin 2012]
- 0.6 mM for beta-D-Galf-(1->5)-beta-D-Galf-(1->6)-beta-D-Galf-O(CH2)7CH3 (wild type enzyme, in 50 mM MOPS, pH 7.6, 50 mM KCl, 20 mM MgCl2, at 37°C); Mycobacterium tuberculosis [Wheatley 2012]
- 0.9 mM for UDP-5-deoxy-alpha-D-galactofuranose (using beta-Galf-(1->5)-beta-Galf-(1->6)-beta-Galf-octyl as cosubstrate, in 50 mM MOPS pH 7.6 with 20 mM MgCl2, 5 mM 2-mercaptoethanol, at 37°C); Mycobacterium tuberculosis [Poulin 2012]
- 0.9 mM for UDP-alpha-D-arabinofuranose (using beta-Galf-(1->5)-beta-Galf-(1->6)-beta-Galf-octyl as cosubstrate, in 50 mM MOPS pH 7.6 with 20 mM MgCl2, 5 mM 2-mercaptoethanol, at 37°C); Mycobacterium tuberculosis [Poulin 2012]
- 1 mM for UDP-6-deoxy-alpha-D-galactofuranose (using beta-Galf-(1->5)-beta-Galf-(1->6)-beta-Galf-octyl as cosubstrate, in 50 mM MOPS pH 7.6 with 20 mM MgCl2, 5 mM 2-mercaptoethanol, at 37°C); Mycobacterium tuberculosis [Poulin 2012]
- 1 mM for UDP-alpha-D-galactofuranose (using beta-Galf-(1->6)-beta-Galf-(1->5)-beta-Galf-octyl as cosubstrate, in 50 mM MOPS pH 7.6 with 20 mM MgCl2, 5 mM 2-mercaptoethanol, at 37°C); Mycobacterium tuberculosis [Poulin 2012]
- 1.54 mM for beta-D-Galf-(1->5)-beta-D-Galf-(1->6)-beta-D-Galf-O(CH2)7CH3 (mutant enzyme H413S, in 50 mM MOPS, pH 7.6, 50 mM KCl, 20 mM MgCl2, at 37°C); Mycobacterium tuberculosis [Wheatley 2012]
- 1.78 mM for beta-D-Galf-(1->5)-beta-D-Galf-(1->6)-beta-D-Galf-O(CH2)7CH3 (mutant enzyme E300S, in 50 mM MOPS, pH 7.6, 50 mM KCl, 20 mM MgCl2, at 37°C); Mycobacterium tuberculosis [Wheatley 2012]
- 1.78 mM for beta-D-Galf-(1->5)-beta-D-Galf-(1->6)-beta-D-Galf-O(CH2)7CH3 (mutant enzyme W399S, in 50 mM MOPS, pH 7.6, 50 mM KCl, 20 mM MgCl2, at 37°C); Mycobacterium tuberculosis [Wheatley 2012]
- 1.9 mM for dTDP-alpha-D-galactofuranose (using beta-Galf-(1->5)-beta-Galf-(1->6)-beta-Galf-octyl as cosubstrate, in 50 mM MOPS pH 7.6 with 20 mM MgCl2, 5 mM 2-mercaptoethanol, at 37°C); Mycobacterium tuberculosis [Poulin 2012]

kcat:
- 0.004 s-1 for beta-D-Galf-(1->5)-beta-D-Galf-(1->6)-beta-D-Galf-O(CH2)7CH3 (mutant enzyme H413S, in 50 mM MOPS, pH 7.6, 50 mM KCl, 20 mM MgCl2, at 37°C); Mycobacterium tuberculosis [Wheatley 2012]
- 0.004 s-1 for UDP-alpha-D-galactofuranose (mutant enzyme H413S, in 50 mM MOPS, pH 7.6, 50 mM KCl, 20 mM MgCl2, at 37°C); Mycobacterium tuberculosis [Wheatley 2012]
- 0.005 s-1 for beta-D-Galf-(1->5)-beta-D-Galf-(1->6)-beta-D-Galf-O(CH2)7CH3 (mutant enzyme E300S, in 50 mM MOPS, pH 7.6, 50 mM KCl, 20 mM MgCl2, at 37°C); Mycobacterium tuberculosis [Wheatley 2012]
- 0.005 s-1 for UDP-alpha-D-galactofuranose (mutant enzyme E300S, in 50 mM MOPS, pH 7.6, 50 mM KCl, 20 mM MgCl2, at 37°C); Mycobacterium tuberculosis [Wheatley 2012]
- 0.006 s-1 for beta-D-Galf-(1->5)-beta-D-Galf-(1->6)-beta-D-Galf-O(CH2)7CH3 (mutant enzyme W399S, in 50 mM MOPS, pH 7.6, 50 mM KCl, 20 mM MgCl2, at 37°C); Mycobacterium tuberculosis [Wheatley 2012]
- 0.006 s-1 for UDP-alpha-D-galactofuranose (mutant enzyme W399S, in 50 mM MOPS, pH 7.6, 50 mM KCl, 20 mM MgCl2, at 37°C); Mycobacterium tuberculosis [Wheatley 2012]
- 0.02 s-1 for UDP-3-deoxy-alpha-D-threo-hexofuranose (using beta-Galf-(1->5)-beta-Galf-(1->6)-beta-Galf-octyl as cosubstrate, in 50 mM MOPS pH 7.6 with 20 mM MgCl2, 5 mM 2-mercaptoethanol, at 37°C); Mycobacterium tuberculosis [Poulin 2012]
- 0.17 s-1 for UDP-5-deoxy-alpha-D-galactofuranose (using beta-Galf-(1->5)-beta-Galf-(1->6)-beta-Galf-octyl as cosubstrate, in 50 mM MOPS pH 7.6 with 20 mM MgCl2, 5 mM 2-mercaptoethanol, at 37°C); Mycobacterium tuberculosis [Poulin 2012]
- 0.25 s-1 for UDP-alpha-D-arabinofuranose (using beta-Galf-(1->5)-beta-Galf-(1->6)-beta-Galf-octyl as cosubstrate, in 50 mM MOPS pH 7.6 with 20 mM MgCl2, 5 mM 2-mercaptoethanol, at 37°C); Mycobacterium tuberculosis [Poulin 2012]
- 0.33 s-1 for UDP-alpha-D-galactofuranose (using beta-Galf-(1->6)-beta-Galf-(1->5)-beta-Galf-octyl as cosubstrate, in 50 mM MOPS pH 7.6 with 20 mM MgCl2, 5 mM 2-mercaptoethanol, at 37°C); Mycobacterium tuberculosis [Poulin 2012]
- 0.4 s-1 for GDP-alpha-D-glucopyranose (pH 8.0, 37°C); Leishmania major [Ati 2018]
- 0.72 s-1 for D-galactofuranosyl-(1->5)-beta-D-galactofuranosyl-(1->6)-beta-D-galactofuranose (pH not specified in the publication, temperature not specified in the publication); Mycobacterium tuberculosis [Yamatsugu 2016]
- 0.87 s-1 for D-galactofuranosyl-(1->5)-beta-D-galactofuranosyl-(1->5)-beta-D-galactofuranose (pH not specified in the publication, temperature not specified in the publication); Mycobacterium tuberculosis [Yamatsugu 2016]
- 1 s-1 for D-galactofuranosyl-(1->6)-beta-D-galactofuranose (pH not specified in the publication, temperature not specified in the publication); Mycobacterium tuberculosis [Yamatsugu 2016]
- 1.32 s-1 for UDP-6-deoxy-alpha-D-galactofuranose (using beta-Galf-(1->5)-beta-Galf-(1->6)-beta-Galf-octyl as cosubstrate, in 50 mM MOPS pH 7.6 with 20 mM MgCl2, 5 mM 2-mercaptoethanol, at 37°C); Mycobacterium tuberculosis [Poulin 2012]
- 1.43 s-1 for GDP-alpha-D-mannopyranose (pH 8.0, 37°C); Leishmania major [Ati 2018]
- 1.62 s-1 for dTDP-alpha-D-galactofuranose (using beta-Galf-(1->5)-beta-Galf-(1->6)-beta-Galf-octyl as cosubstrate, in 50 mM MOPS pH 7.6 with 20 mM MgCl2, 5 mM 2-mercaptoethanol, at 37°C); Mycobacterium tuberculosis [Poulin 2012]
- 2.18 s-1 for UDP-alpha-D-galactofuranose (using beta-Galf-(1->5)-beta-Galf-(1->6)-beta-Galf-octyl as cosubstrate, in 50 mM MOPS pH 7.6 with 20 mM MgCl2, 5 mM 2-mercaptoethanol, at 37°C); Mycobacterium tuberculosis [Poulin 2012]
- 2.2 s-1 for UDP-alpha-D-galactopyranose (pH 8.0, 37°C); Leishmania major [Ati 2018]
- 2.9 s-1 for D-galactofuranosyl-(1->6)-beta-D-galactofuranosyl-(1->5)-beta-D-galactofuranosyl-(1->6)-beta-D-galactofuranose (pH not specified in the publication, temperature not specified in the publication); Mycobacterium tuberculosis [Yamatsugu 2016]
- 3.4 s-1 for UDP-alpha-D-glucopyranose (pH 8.0, 37°C); Leishmania major [Ati 2018]
- 3.7 s-1 for D-galactofuranosyl-(1->6)-beta-D-galactofuranosyl-(1->5)-beta-D-galactofuranose (pH not specified in the publication, temperature not specified in the publication); Mycobacterium tuberculosis [Yamatsugu 2016]
- 5.3 s-1 for D-galactofuranosyl-(1->6)-beta-D-galactofuranosyl-(1->6)-beta-D-galactofuranose (pH not specified in the publication, temperature not specified in the publication); Mycobacterium tuberculosis [Yamatsugu 2016]
- 5.33 s-1 for UDP-alpha-D-galactopyranose (pH 8.0, 37°C); Leishmania major [Ati 2018]
- 512 s-1 for UDP-alpha-D-galactofuranose (pH 8.0, 37°C); Leishmania major [Ati 2018]
- 7.2 s-1 for beta-D-Galf-(1->5)-beta-D-Galf-(1->6)-beta-D-Galf-O(CH2)7CH3 (wild type enzyme, in 50 mM MOPS, pH 7.6, 50 mM KCl, 20 mM MgCl2, at 37°C); Mycobacterium tuberculosis [Wheatley 2012]
- 7.2 s-1 for UDP-alpha-D-galactofuranose (spectrophotometric assay, in 50 mM MOPS, pH 7.9, 50 mM KCl, 20 mM MgCl2, at 37°C); Mycobacterium tuberculosis [Rose 2008]
- 7.2 s-1 for UDP-alpha-D-galactofuranose (wild type enzyme, in 50 mM MOPS, pH 7.6, 50 mM KCl, 20 mM MgCl2, at 37°C); Mycobacterium tuberculosis [Wheatley 2012]
- 7.8 s-1 for UDP-alpha-D-galactopyranose (pH 8.0, 37°C); Leishmania major [Ati 2018]
- 88.3 s-1 for UDP-alpha-D-galactofuranose (pH 8.0, 37°C); Leishmania major [Ati 2018]

kcat/KM:
- 0.04 mM-1 s-1 for UDP-3-deoxy-alpha-D-threo-hexofuranose (using beta-Galf-(1->5)-beta-Galf-(1->6)-beta-Galf-octyl as cosubstrate, in 50 mM MOPS pH 7.6 with 20 mM MgCl2, 5 mM 2-mercaptoethanol, at 37°C); Mycobacterium tuberculosis [Poulin 2012]
- 0.2 mM-1 s-1 for UDP-5-deoxy-alpha-D-galactofuranose (using beta-Galf-(1->5)-beta-Galf-(1->6)-beta-Galf-octyl as cosubstrate, in 50 mM MOPS pH 7.6 with 20 mM MgCl2, 5 mM 2-mercaptoethanol, at 37°C); Mycobacterium tuberculosis [Poulin 2012]
- 0.25 mM-1 s-1 for UDP-alpha-D-arabinofuranose (using beta-Galf-(1->5)-beta-Galf-(1->6)-beta-Galf-octyl as cosubstrate, in 50 mM MOPS pH 7.6 with 20 mM MgCl2, 5 mM 2-mercaptoethanol, at 37°C); Mycobacterium tuberculosis [Poulin 2012]
- 0.33 mM-1 s-1 for dTDP-alpha-D-galactofuranose (using beta-Galf-(1->5)-beta-Galf-(1->6)-beta-Galf-octyl as cosubstrate, in 50 mM MOPS pH 7.6 with 20 mM MgCl2, 5 mM 2-mercaptoethanol, at 37°C); Mycobacterium tuberculosis [Poulin 2012]
- 0.33 mM-1 s-1 for UDP-alpha-D-galactofuranose (using beta-Galf-(1->6)-beta-Galf-(1->5)-beta-Galf-octyl as cosubstrate, in 50 mM MOPS pH 7.6 with 20 mM MgCl2, 5 mM 2-mercaptoethanol, at 37°C); Mycobacterium tuberculosis [Poulin 2012]
- 1.17 mM-1 s-1 for UDP-6-deoxy-alpha-D-galactofuranose (using beta-Galf-(1->5)-beta-Galf-(1->6)-beta-Galf-octyl as cosubstrate, in 50 mM MOPS pH 7.6 with 20 mM MgCl2, 5 mM 2-mercaptoethanol, at 37°C); Mycobacterium tuberculosis [Poulin 2012]
- 15 mM-1 s-1 for D-galactofuranosyl-(1->6)-beta-D-galactofuranose (pH not specified in the publication, temperature not specified in the publication); Mycobacterium tuberculosis [Yamatsugu 2016]
- 160 mM-1 s-1 for D-galactofuranosyl-(1->6)-beta-D-galactofuranosyl-(1->6)-beta-D-galactofuranose (pH not specified in the publication, temperature not specified in the publication); Mycobacterium tuberculosis [Yamatsugu 2016]
- 165 mM-1 s-1 for UDP-alpha-D-galactopyranose (pH 8.0, 37°C); Leishmania major [Ati 2018]
- 220 mM-1 s-1 for D-galactofuranosyl-(1->6)-beta-D-galactofuranosyl-(1->5)-beta-D-galactofuranosyl-(1->6)-beta-D-galactofuranose (pH not specified in the publication, temperature not specified in the publication); Mycobacterium tuberculosis [Yamatsugu 2016]
- 23.3 mM-1 s-1 for UDP-alpha-D-galactopyranose (pH 8.0, 37°C); Leishmania major [Ati 2018]
- 280 mM-1 s-1 for D-galactofuranosyl-(1->6)-beta-D-galactofuranosyl-(1->5)-beta-D-galactofuranose (pH not specified in the publication, temperature not specified in the publication); Mycobacterium tuberculosis [Yamatsugu 2016]
- 3.8 mM-1 s-1 for D-galactofuranosyl-(1->5)-beta-D-galactofuranosyl-(1->6)-beta-D-galactofuranose (pH not specified in the publication, temperature not specified in the publication); Mycobacterium tuberculosis [Yamatsugu 2016]
- 30 mM-1 s-1 for D-galactofuranosyl-(1->5)-beta-D-galactofuranosyl-(1->5)-beta-D-galactofuranose (pH not specified in the publication, temperature not specified in the publication); Mycobacterium tuberculosis [Yamatsugu 2016]
- 466.3 mM-1 s-1 for UDP-alpha-D-galactopyranose (pH 8.0, 37°C); Leishmania major [Ati 2018]
- 47.7 mM-1 s-1 for GDP-alpha-D-mannopyranose (pH 8.0, 37°C); Leishmania major [Ati 2018]
- 4846.7 mM-1 s-1 for UDP-alpha-D-galactofuranose (pH 8.0, 37°C); Leishmania major [Ati 2018]
- 578 mM-1 s-1 for UDP-alpha-D-glucopyranose (pH 8.0, 37°C); Leishmania major [Ati 2018]
- 6833 mM-1 s-1 for UDP-alpha-D-galactofuranose (pH 8.0, 37°C); Leishmania major [Ati 2018]
- 8.3 mM-1 s-1 for GDP-alpha-D-glucopyranose (pH 8.0, 37°C); Leishmania major [Ati 2018]
- 8.3 mM-1 s-1 for UDP-alpha-D-galactofuranose (using beta-Galf-(1->5)-beta-Galf-(1->6)-beta-Galf-octyl as cosubstrate, in 50 mM MOPS pH 7.6 with 20 mM MgCl2, 5 mM 2-mercaptoethanol, at 37°C); Mycobacterium tuberculosis [Poulin 2012]

References:
[May 2012] May, J.F.; Levengood, M.R.; Splain, R.A.; Brown, C.D.; Kiessling, L.L. A processive carbohydrate polymerase that mediates bifunctional catalysis using a single active site (2012), Biochemistry, 51, 1148-1159.
[Rose 2008] Rose, N.L.; Zheng, R.B.; Pearcey, J.; Zhou, R.; Completo, G.C.; Lowary, T.L. Development of a coupled spectrophotometric assay for GlfT2, a bifunctional mycobacterial galactofuranosyltransferase (2008), Carbohydr. Res., 343, 2130-2139.
[Szczepina 2009] Szczepina, M.G.; Zheng, R.B.; Completo, G.C.; Lowary, T.L.; Pinto, B.M. STD-NMR studies suggest that two acceptor substrates for GlfT2, a bifunctional galactofuranosyltransferase required for the biosynthesis of Mycobacterium tuberculosis arabinogalactan, compete for the same binding site (2009), ChemBioChem, 10, 2052-2059.
[Brown 2012] Brown, C.D.; Rusek, M.S.; Kiessling, L.L. Fluorosugar chain termination agents as probes of the sequence specificity of a carbohydrate polymerase (2012), J. Am. Chem. Soc., 134, 6552-6555.
[Mikusova 2006] Mikusova, K.; Belanova, M.; Kordulakova, J.; Honda, K.; McNeil, M.; Mahapatra, S.; Crick, D.; Brennan, P. Identification of a novel galactosyl transferase involved in biosynthesis of the mycobacterial cell wall (2006), J. Bacteriol., 188, 6592-6598.
[Belanova 2008] Belanova, M.; Dianiskova, P.; Brennan, P.J.; Completo, G.C.; Rose, N.L.; Lowary, T.L.; Mikusova, K. Galactosyl transferases in mycobacterial cell wall synthesis (2008), J. Bacteriol., 190, 1141-1145.
[Wheatley 2012] Wheatley, R.W.; Zheng, R.B.; Richards, M.R.; Lowary, T.L.; Ng, K.K. Tetrameric structure of the GlfT2 galactofuranosyltransferase reveals a scaffold for the assembly of mycobacterial arabinogalactan (2012), J. Biol. Chem., 287, 28132-28143.
[Poulin 2012] Poulin, M.B.; Zhou, R.; Lowary, T.L. Synthetic UDP-galactofuranose analogs reveal critical enzyme-substrate interactions in GlfT2-catalyzed mycobacterial galactan assembly (2012), Org. Biomol. Chem., 10, 4074-4087.
[May 2009] May, J.F.; Splain, R.A.; Brotschi, C.; Kiessling, L.L. A tethering mechanism for length control in a processive carbohydrate polymerization (2009), Proc. Natl. Acad. Sci. USA, 106, 11851-11856.
[Dumitrescu 2014] Dumitrescu, L.; Eppe, G.; Tikad, A.; Pan, W.; El Bkassiny, S.; Gurcha, S.; Arda, A.; Jimenez-Barbero, J.; Besra, G.; Vincent, S. Selectfluor and NFSI exo-glycal fluorination strategies applied to the enhancement of the binding affinity of galactofuranosyltransferase GlfT2 inhibitors (2014), Chemistry, 20, 15208-15215.
[Li 2014] Li, J.; Lowary, T. Sulfonium ions as inhibitors of the mycobacterial galactofuranosyltransferase GlfT2 (2014), MedChemComm, 5, 1130-1137.
[Yamatsugu 2016] Yamatsugu, K.; Splain, R.A.; Kiessling, L.L. Fidelity and promiscuity of a mycobacterial glycosyltransferase (2016), J. Am. Chem. Soc., 138, 9205-9211 .
[Ati 2018] Ati, J.; Colas, C.; Lafite, P.; Sweeney, R.P.; Zheng, R.B.; Lowary, T.L.; Daniellou, R. The LPG1x family from Leishmania major is constituted of rare eukaryotic galactofuranosyltransferases with unprecedented catalytic properties (2018), Sci. Rep., 8, 17566 .